DNA methyltransferase inhibition leading to transgenerational effects (1)
Adverse outcome pathway 340, AOP-Wiki. Short name: DNMT inhibtion leading to transgenerational effects (1)

Events in order:
1. Molecular initiating event: Increase, DNA methyltransferase inhibition [molecular level]
2. Key event: Decrease, Global DNA methylation [molecular level]
3. Key event: Decrease, Heritable DNA methylation (F3) [molecular level]
4. Key event: Increase, Caspase transcription (F3) [molecular level]
5. Key event: Increase, Oocyte apoptosis (F3) [cellular level]
6. Key event: Decrease, Oogenesis (F3) [organ level]
7. Adverse outcome: Decrease, Fecundity (F3) [individual level]
8. Adverse outcome: Decrease, Population growth rate [population level]

Causal links:
- Increase, DNA methyltransferase inhibition leads to Decrease, Global DNA methylation (adjacent, evidence high, quantitative understanding low)
- Decrease, Global DNA methylation leads to Decrease, Heritable DNA methylation (F3) (adjacent, evidence moderate, quantitative understanding low)
- Decrease, Heritable DNA methylation (F3) leads to Increase, Caspase transcription (F3) (adjacent, evidence moderate, quantitative understanding low)
- Increase, Caspase transcription (F3) leads to Increase, Oocyte apoptosis (F3) (adjacent, evidence moderate, quantitative understanding low)
- Increase, Oocyte apoptosis (F3) leads to Decrease, Oogenesis (F3) (adjacent, evidence moderate, quantitative understanding low)
- Decrease, Oogenesis (F3) leads to Decrease, Fecundity (F3) (adjacent, evidence moderate, quantitative understanding low)
- Decrease, Fecundity (F3) leads to Decrease, Population growth rate (adjacent, evidence moderate, quantitative understanding low)

Prototypical stressors: 5-Azacytidine (CAS 320-67-2)

Regulatory relevance (Decrease, Population growth rate):
Maintenance of sustainable fish and wildlife populations (i.e., adequate to ensure long-term delivery of valued ecosystem services) is a widely accepted regulatory goal upon which risk assessments and risk management decisions are based.